Pathway figure: SARS-CoV-2 signals through TLR2 to activate proinflammatory cytokine expression
Paper: SARS-CoV-2 takes its Toll. Alan Sariol, et al. Nat Immunol. ;22(7):801-802. PMC8238877, F1
Possible Homo sapiens genes, matched automatically to the figure's text: TLR2, MYD88, TNF, CXCL10
Possible Mus musculus genes, matched automatically to the figure's text: Tlr2, Myd88, Tnf, Cxcl10, ba

Caption: A. Simplified TLR2 signaling pathway. In brief, the envelope proteins of SARS-CoV-2 and other β-coronaviruses signal through Toll-like receptor 2 (TLR2) to activate the adaptor MYD88, which subsequently signals through NF-κB and ERK to promote the expression of inflammatory cytokines. B. Schematic representation of a SARS-CoV-2 virion with major structural proteins on the virion surface labeled.
